UDP-GlcNAc biosynthetic pathway from Fru-6-P in bacteria and eukaryotes
Identification of Novel Acetyltransferase Activity on the Thermostable Protein ST0452 from Sulfolobus tokodaii Strain 7 . Zilian Zhang, et al. J Bacteriol. 2010 Jul;192(13):3287-3293. PMC2897684, F7

UDP-GlcNAc biosynthetic pathway from Fru-6-P in bacteria and eukaryotes. The previously detected biosynthetic pathway of UDP-GlcNAc from Fru-6-P is shown. The common pathway is shown by a bold line, and the steps specific to bacteria and eukaryotes are shown by normal lines. The enzymes abbreviated by roman numerals are as follows: (I), glutamine:fructose-6-phosphate amidotransferase; (II), phosphoglucosamine mutase; (III), GlcN-1-P acetyltransferase; (IV), GlcN-6-P acetyltransferase; (V), phosphoacetylglcosamine mutase; and (VI), GlcNAc-1-P UTase.
